Pathway figure: Lipids at membrane contact sites: cell signaling and ion transport
Paper: Lipids at membrane contact sites: cell signaling and ion transport. Shmuel Muallem, et al. EMBO Rep. 2017 Nov;18(11):1893-1904. PMC5666614, Figure 3
Possible Homo sapiens genes, matched automatically to the figure's text: ORAI1, SARAF, STIM1, ESYT1

Caption: The MCSs at ER/PM junctions are tethered by E‐Syt1 and E‐Syt2 and Ist2/ANO, with E‐Syt1 affecting STIM1‐Orai1 complex localization and E‐Syt2 may control plasma membrane PI(4)P levels through the PI(4) phosphatase Sac‐1 to determine PI(4,5)P2 levels of the PI(4,5)P2‐rich domain at the ER/PM junctions. The AC/PKA/cAMP signaling pathway is also present at the ER/PM junctions. The ER/PM junctions are dynamic and are likely formed or at least stabilized in response to cell stimulation, and the signaling proteins are recruited to the ER/PM junctions after their formation/stabilization. Prior to cell stimulation, STIM1 is in an inactive conformation and is not clustered at the ER/PM junctions. The STIM1 inhibitor SARAF is also at the ER and does not interact with STIM1. AC1, AC3, and AC8 may not be localized at the ER/PM junctions, but at a nearby domain and AC8 is not associated with Orai1. All proteins are at a PM PI(4,5)P2‐poor domain. In response to depletion of ER Ca2+, STIM1 clusters at the ER/PM junctions to expand and stabilize the junctions. STIM1 clusters first at a PI(4,5)P2‐poor domain and recruits Orai1 to this domain to activate Ca2+ influx. Subsequently, the STIM1‐Orai1 complexes translocate to the PI(4,5)P2‐rich domain where SARAF interacts with STIM1 to initiate the Ca2+‐dependent inhibition of Ca2+ influx and prevent Ca2+ toxicity. Once at the PI(4,5)P2‐rich domain, STIM1 and Orai1 interact with the Ca2+‐activated ACs to trigger generation of cAMP and activation of PKA. The ACs may also be recruited to the PI(4,5)P2‐rich domain after its stabilization by STIM1, and thus, translocation between PI(4,5)P2‐poor and PI(4,5)P2‐rich domains regulates both Ca2+ and cAMP signaling.
